Protein: USP25 (ubiquitin specific peptidase 25)
Species: Homo sapiens
Database: PhosphoSitePlus regulatory sites
Protein type: DEUBIQUITINASE; EC 3.4.19.12; Protease; Ubiquitin conjugating system; Ubiquitin-specific protease
UniProt: Q9UHP3

Modified sites with a known effect (6):
- K99 ubiquitylation: IDLTGDDkDDLQRAI | domain UIM | function: enzymatic activity, induced | PMID 19440361
- K99 sumoylation: IDLTGDDkDDLQRAI | domain UIM | function: ubiquitination; enzymatic activity, inhibited | note: sumoylation inhibits ubiquitin chain hydrolysis and has reduced afinity to ubiquitin chains | PMID 18538659
- K141 sumoylation: EASIAENkACLKRTP | function: ubiquitination; enzymatic activity, inhibited | note: sumoylation inhibits ubiquitin chain hydrolysis and has reduced afinity to ubiquitin chains | PMID 18538659
- T680 phosphorylation: QPLVGIEtLPPDLRD | function: ubiquitination; enzymatic activity, inhibited | note: in vitro deubiquitination assays | PMID 25755282
- T727 phosphorylation: QKLRESEtSVTTAQA | function: ubiquitination; enzymatic activity, inhibited | note: in vitro deubiquitination assays | PMID 25755282
- S745 phosphorylation: PEYLEQPsRSDFSKH | function: ubiquitination; enzymatic activity, inhibited | note: in vitro deubiquitination assays | PMID 25755282
